pyriproxyfen
Gallus gallus, Comparative Toxicogenomics Database, MeSH C055613

Pyriproxyfen results in decreased expression of mRNA:
- RBFOX3, VIM (PMID 38268486)

Pyriproxyfen results in decreased expression of protein:
- RBFOX3 (PMID 38268486)

Effects on cell and tissue processes:
- pyriproxyfen results in increased apoptotic process, in Embryo, Nonmammalian, Prosencephalon (PMID 34695508)
- pyriproxyfen results in increased apoptotic process, in Embryo, Nonmammalian, Mesencephalon (PMID 34695508)
- pyriproxyfen results in decreased cell population proliferation, in Embryo, Nonmammalian, Cerebral Cortex (PMID 34695508)
- pyriproxyfen results in decreased cell population proliferation, in Embryo, Nonmammalian, Mesencephalon, Ependyma (PMID 34695508)
- pyriproxyfen results in decreased cellular component assembly, in Embryo, Nonmammalian, Prosencephalon, Neurons, Golgi Apparatus (PMID 38268486)
- pyriproxyfen results in increased cellular response to DNA damage stimulus, in Embryo, Nonmammalian, Cerebral Cortex (PMID 34695508)
- pyriproxyfen results in increased cellular response to DNA damage stimulus, in Embryo, Nonmammalian, Mesencephalon (PMID 34695508)
- pyriproxyfen results in decreased dendrite development, in Embryo, Nonmammalian, Prosencephalon, Mesencephalon, Neurons, Dendrites (PMID 38268486)
- pyriproxyfen affects embryonic brain development, in Embryo, Nonmammalian, Mesencephalon (PMID 34695508)
- pyriproxyfen affects embryonic brain development, in Embryo, Nonmammalian, Prosencephalon, Ependyma (PMID 34695508)
- pyriproxyfen affects embryonic brain development, in Embryo, Nonmammalian, Cerebral Cortex (PMID 34695508)
- pyriproxyfen results in decreased endoplasmic reticulum organization, in Embryo, Nonmammalian, Prosencephalon, Neurons, Endoplasmic Reticulum (PMID 38268486)
- pyriproxyfen results in decreased mitochondrion morphogenesis, in Embryo, Nonmammalian, Prosencephalon, Neurons, Mitochondria, Mitochondrial Membranes (PMID 38268486)
- pyriproxyfen results in increased negative regulation of cilium assembly, in Embryo, Nonmammalian, Prosencephalon, Ependyma, Cilia (PMID 38268486)
- pyriproxyfen results in decreased nuclear envelope lumen, in Embryo, Nonmammalian, Prosencephalon, Neurons (PMID 38268486)
- pyriproxyfen results in decreased ossification involved in bone maturation, in Embryo, Nonmammalian, Skull (PMID 38268486)
- pyriproxyfen results in decreased plasma membrane organization, in Embryo, Nonmammalian, Prosencephalon, Neurons, Cell Membrane (PMID 38268486)
